RHEA:22120: succinate--CoA ligase (GDP-forming) (part 1 of 3)

Enzyme classification: EC 6.2.1.4, succinate--CoA ligase (GDP-forming)
Equation: GTP + succinate + CoA = succinyl-CoA + GDP + phosphate
Left side:
- GTP [GTP(4−)]: CHEBI:37565; formula C10H12N5O14P3, charge -4; SMILES Nc1nc2c(ncn2[C@@H]2O[C@H](COP(=O)([O-])OP(=O)([O-])OP(=O)([O-])[O-])[C@@H](O)[C@H]2O)c(=O)[nH]1
- succinate [succinate(2−)]: CHEBI:30031; formula C4H4O4, charge -2; SMILES O=C([O-])CCC(=O)[O-]
- CoA [coenzyme A(4−)]: CHEBI:57287; formula C21H32N7O16P3S, charge -4; SMILES CC(C)(COP(=O)([O-])OP(=O)([O-])OC[C@H]1O[C@@H](n2cnc3c(N)ncnc32)[C@H](O)[C@@H]1OP(=O)([O-])[O-])[C@@H](O)C(=O)NCCC(=O)NCCS
Right side:
- succinyl-CoA [succinyl-CoA(5−)]: CHEBI:57292; formula C25H35N7O19P3S, charge -5; SMILES CC(C)(COP(=O)([O-])OP(=O)([O-])OC[C@H]1O[C@@H](n2cnc3c(N)ncnc32)[C@H](O)[C@@H]1OP(=O)([O-])[O-])[C@@H](O)C(=O)NCCC(=O)NCCSC(=O)CCC(=O)[O-]
- GDP [GDP(3−)]: CHEBI:58189; formula C10H12N5O11P2, charge -3; SMILES Nc1nc2c(ncn2[C@@H]2O[C@H](COP(=O)([O-])OP(=O)([O-])[O-])[C@@H](O)[C@H]2O)c(=O)[nH]1
- phosphate [hydrogenphosphate]: CHEBI:43474; formula HO4P, charge -2; SMILES O=P([O-])([O-])O
Reaction SMILES (left to right): NC1=NC2=C(N=CN2[C@@H]2O[C@H](COP(=O)([O-])OP(=O)([O-])OP(=O)([O-])[O-])[C@@H](O)[C@H]2O)C(=O)N1.O=C([O-])CCC(=O)[O-].CC(C)(COP(=O)([O-])OP(=O)([O-])OC[C@H]1O[C@@H](N2C=NC3=C2N=CN=C3N)[C@H](O)[C@@H]1OP(=O)([O-])[O-])[C@@H](O)C(=O)NCCC(=O)NCCS>>CC(C)(COP(=O)([O-])OP(=O)([O-])OC[C@H]1O[C@@H](N2C=NC3=C2N=CN=C3N)[C@H](O)[C@@H]1OP(=O)([O-])[O-])[C@@H](O)C(=O)NCCC(=O)NCCSC(=O)CCC(=O)[O-].NC1=NC2=C(N=CN2[C@@H]2O[C@H](COP(=O)([O-])OP(=O)([O-])[O-])[C@@H](O)[C@H]2O)C(=O)N1.O=P([O-])([O-])O
Status: approved, chemically balanced.
Gene Ontology function: GO:0004776 succinate-CoA ligase (GDP-forming) activity
Cross-references: Reactome R-HSA-71775.6; KEGG R00432; MetaCyc SUCCINATE--COA-LIGASE-GDP-FORMING-RXN
Specific form of: a carboxylate + GTP + CoA = an acyl-CoA + GDP + phosphate (RHEA:10968)

Enzymes curated in Swiss-Prot (562 proteins, 524 organisms):
- Columba livia (Rock dove): SUCLG1, Succinate--CoA ligase [ADP/GDP-forming] subunit alpha, mitochondrial (Q9YGD2; experimental; PMID:9765290); SUCLG2, Succinate--CoA ligase [GDP-forming] subunit beta, mitochondrial (Q9YI36; experimental; PMID:9765290)
- Escherichia coli (strain K12): sucC, Succinate--CoA ligase [ADP-forming] subunit beta (P0A836; physiological direction right-to-left; experimental; PMID:10353839); sucD, Succinate--CoA ligase [ADP-forming] subunit alpha (P0AGE9; physiological direction right-to-left; experimental; PMID:10353839)
- Homo sapiens (Human): SUCLG1, Succinate--CoA ligase [ADP/GDP-forming] subunit alpha, mitochondrial (P53597; experimental; PMID:40108300); SUCLG2, Succinate--CoA ligase [GDP-forming] subunit beta, mitochondrial (Q96I99; experimental; PMID:40108300)
- Pseudomonas aeruginosa (strain ATCC 15692 / DSM 22644 / CIP 104116 / JCM 14847 / LMG 12228 / 1C / PRS 101 / PAO1): sucC, Succinate--CoA ligase [ADP-forming] subunit beta (P53593; physiological direction right-to-left; experimental; PMID:10671455); sucD, Succinate--CoA ligase [ADP-forming] subunit alpha (Q51567; physiological direction right-to-left; experimental; PMID:10671455)
- Sus scrofa (Pig): SUCLG1, Succinate--CoA ligase [ADP/GDP-forming] subunit alpha, mitochondrial (O19069; experimental; PMID:27487822); SUCLG2, Succinate--CoA ligase [GDP-forming] subunit beta, mitochondrial (P53590; experimental; PMID:27487822, PMID:8401211)
- Thermus thermophilus: sucD, Succinate--CoA ligase [GDP-forming] subunit alpha (P09143; physiological direction right-to-left; experimental; PMID:22751660); sucC, Succinate--CoA ligase [GDP-forming] subunit beta (P25126; physiological direction right-to-left; experimental; PMID:22751660)
- Acidiphilium cryptum (strain JF-5): sucC, Succinate--CoA ligase [ADP-forming] subunit beta (A5FYZ9; physiological direction right-to-left; by sequence model)
- Acidithiobacillus ferrooxidans (strain ATCC 23270 / DSM 14882 / CIP 104768 / NCIMB 8455) (Ferrobacillus ferrooxidans (strain ATCC 23270)): sucC, Succinate--CoA ligase [ADP-forming] subunit beta (B7J4G8; physiological direction right-to-left; by sequence model)
- Acidithiobacillus ferrooxidans (strain ATCC 53993 / BNL-5-31) (Leptospirillum ferrooxidans (ATCC 53993)): sucC, Succinate--CoA ligase [ADP-forming] subunit beta (B5EMG2; physiological direction right-to-left; by sequence model)
- Acidobacterium capsulatum (strain ATCC 51196 / DSM 11244 / BCRC 80197 / JCM 7670 / NBRC 15755 / NCIMB 13165 / 161): sucC, Succinate--CoA ligase [ADP-forming] subunit beta (C1F2F2; physiological direction right-to-left; by sequence model)
- Acidothermus cellulolyticus (strain ATCC 43068 / DSM 8971 / 11B): sucC, Succinate--CoA ligase [ADP-forming] subunit beta (A0LRU4; physiological direction right-to-left; by sequence model)
- Acidovorax ebreus (strain TPSY) (Diaphorobacter sp. (strain TPSY)): sucC, Succinate--CoA ligase [ADP-forming] subunit beta (B9MHW0; physiological direction right-to-left; by sequence model)
- Acidovorax sp. (strain JS42): sucC, Succinate--CoA ligase [ADP-forming] subunit beta (A1WD26; physiological direction right-to-left; by sequence model)
- Acinetobacter baumannii (strain AB0057): sucC, Succinate--CoA ligase [ADP-forming] subunit beta (B7I6T2; physiological direction right-to-left; by sequence model)
- Acinetobacter baumannii (strain AB307-0294): sucC, Succinate--CoA ligase [ADP-forming] subunit beta (B7GXK7; physiological direction right-to-left; by sequence model)
- Acinetobacter baumannii (strain ACICU): sucC, Succinate--CoA ligase [ADP-forming] subunit beta (B2HXG0; physiological direction right-to-left; by sequence model)
- Acinetobacter baumannii (strain ATCC 17978 / DSM 105126 / CIP 53.77 / LMG 1025 / NCDC KC755 / 5377): sucC, Succinate--CoA ligase [ADP-forming] subunit beta (A3M887; physiological direction right-to-left; by sequence model)
- Acinetobacter baumannii (strain AYE): sucC, Succinate--CoA ligase [ADP-forming] subunit beta (B0VEF2; physiological direction right-to-left; by sequence model)
- Acinetobacter baumannii (strain SDF): sucC, Succinate--CoA ligase [ADP-forming] subunit beta (B0VSL0; physiological direction right-to-left; by sequence model)
- Acinetobacter baylyi (strain ATCC 33305 / BD413 / ADP1): sucC, Succinate--CoA ligase [ADP-forming] subunit beta (Q6F8L4; physiological direction right-to-left; by sequence model)
- Actinobacillus pleuropneumoniae serotype 3 (strain JL03): sucC, Succinate--CoA ligase [ADP-forming] subunit beta (B0BTV5; physiological direction right-to-left; by sequence model)
- Actinobacillus pleuropneumoniae serotype 5b (strain L20): sucC, Succinate--CoA ligase [ADP-forming] subunit beta (A3MZH0; physiological direction right-to-left; by sequence model)
- Actinobacillus pleuropneumoniae serotype 7 (strain AP76): sucC, Succinate--CoA ligase [ADP-forming] subunit beta (B3GX29; physiological direction right-to-left; by sequence model)
- Actinobacillus succinogenes (strain ATCC 55618 / DSM 22257 / CCUG 43843 / 130Z): sucC, Succinate--CoA ligase [ADP-forming] subunit beta (A6VPM2; physiological direction right-to-left; by sequence model)
- Aeromonas hydrophila subsp. hydrophila (strain ATCC 7966 / DSM 30187 / BCRC 13018 / CCUG 14551 / JCM 1027 / KCTC 2358 / NCIMB 9240 / NCTC 8049): sucC, Succinate--CoA ligase [ADP-forming] subunit beta (A0KJK9; physiological direction right-to-left; by sequence model)
- Aeromonas salmonicida (strain A449): sucC, Succinate--CoA ligase [ADP-forming] subunit beta (A4SND2; physiological direction right-to-left; by sequence model)
- Afipia carboxidovorans (strain ATCC 49405 / DSM 1227 / KCTC 32145 / OM5) (Oligotropha carboxidovorans): sucC, Succinate--CoA ligase [ADP-forming] subunit beta (B6JE33; physiological direction right-to-left; by sequence model)
- Agrobacterium fabrum (strain C58 / ATCC 33970) (Agrobacterium tumefaciens (strain C58)): sucC, Succinate--CoA ligase [ADP-forming] subunit beta (Q8UC60; physiological direction right-to-left; by sequence model)
- Akkermansia muciniphila (strain ATCC BAA-835 / DSM 22959 / JCM 33894 / BCRC 81048 / CCUG 64013 / CIP 107961 / Muc): sucC, Succinate--CoA ligase [ADP-forming] subunit beta (B2UMH5; physiological direction right-to-left; by sequence model)
- Albidiferax ferrireducens (strain ATCC BAA-621 / DSM 15236 / T118) (Rhodoferax ferrireducens): sucC, Succinate--CoA ligase [ADP-forming] subunit beta (Q21RF9; physiological direction right-to-left; by sequence model)
- Alcanivorax borkumensis (strain ATCC 700651 / DSM 11573 / NCIMB 13689 / SK2): sucC, Succinate--CoA ligase [ADP-forming] subunit beta (Q0VPF7; physiological direction right-to-left; by sequence model)
- Aliivibrio fischeri (strain ATCC 700601 / ES114) (Vibrio fischeri): sucC, Succinate--CoA ligase [ADP-forming] subunit beta (Q5E6M6; physiological direction right-to-left; by sequence model)
- Aliivibrio fischeri (strain MJ11) (Vibrio fischeri): sucC, Succinate--CoA ligase [ADP-forming] subunit beta (B5FC28; physiological direction right-to-left; by sequence model)
- Aliivibrio salmonicida (strain LFI1238) (Vibrio salmonicida (strain LFI1238)): sucC, Succinate--CoA ligase [ADP-forming] subunit beta (B6EHV6; physiological direction right-to-left; by sequence model)
- Alkalilimnicola ehrlichii (strain ATCC BAA-1101 / DSM 17681 / MLHE-1): sucC, Succinate--CoA ligase [ADP-forming] subunit beta (Q0A5K0; physiological direction right-to-left; by sequence model)
- Alkaliphilus metalliredigens (strain QYMF): sucC, Succinate--CoA ligase [ADP-forming] subunit beta (A6TKJ3; physiological direction right-to-left; by sequence model)
- Alkaliphilus oremlandii (strain OhILAs) (Clostridium oremlandii (strain OhILAs)): sucC, Succinate--CoA ligase [ADP-forming] subunit beta (A8MM16; physiological direction right-to-left; by sequence model)
- Alteromonas mediterranea (strain DSM 17117 / CIP 110805 / LMG 28347 / Deep ecotype): sucC, Succinate--CoA ligase [ADP-forming] subunit beta (B4RYG2; physiological direction right-to-left; by sequence model)
- Anaeromyxobacter dehalogenans (strain 2CP-C): sucC, Succinate--CoA ligase [ADP-forming] subunit beta (Q2IIC1; physiological direction right-to-left; by sequence model)
- Anaeromyxobacter dehalogenans (strain ATCC BAA-258 / DSM 21875 / 2CP-1): sucC, Succinate--CoA ligase [ADP-forming] subunit beta (B8JAE0; physiological direction right-to-left; by sequence model)
- Anaeromyxobacter sp. (strain K): sucC, Succinate--CoA ligase [ADP-forming] subunit beta (B4UDP4; physiological direction right-to-left; by sequence model)
- Anaplasma marginale (strain St. Maries): sucC, Succinate--CoA ligase [ADP-forming] subunit beta (Q5PBI8; physiological direction right-to-left; by sequence model)
- Anaplasma phagocytophilum (strain HZ): sucC, Succinate--CoA ligase [ADP-forming] subunit beta (Q2GJ42; physiological direction right-to-left; by sequence model)
- Aquifex aeolicus (strain VF5): sucC, Succinate--CoA ligase [ADP-forming] subunit beta (O67546; physiological direction right-to-left; by sequence model); sucD, Succinate--CoA ligase [ADP-forming] subunit alpha (O67547; physiological direction right-to-left; by sequence model)
- Archaeoglobus fulgidus (strain ATCC 49558 / DSM 4304 / JCM 9628 / NBRC 100126 / VC-16): sucC2, Succinate--CoA ligase [ADP-forming] subunit beta 2 (O28097; physiological direction right-to-left; by sequence model); sucD2, Succinate--CoA ligase [ADP-forming] subunit alpha 2 (O28098; physiological direction right-to-left; by sequence model); sucC1, Succinate--CoA ligase [ADP-forming] subunit beta 1 (O28732; physiological direction right-to-left; by sequence model); sucD1, Succinate--CoA ligase [ADP-forming] subunit alpha 1 (O28733; physiological direction right-to-left; by sequence model)
- Aromatoleum aromaticum (strain DSM 19018 / LMG 30748 / EbN1) (Azoarcus sp. (strain EbN1)): sucC, Succinate--CoA ligase [ADP-forming] subunit beta (Q5P7A7; physiological direction right-to-left; by sequence model)
- Arthrobacter sp. (strain FB24): sucC, Succinate--CoA ligase [ADP-forming] subunit beta (A0JT43; physiological direction right-to-left; by sequence model)
- Azoarcus olearius: sucC, Succinate--CoA ligase [ADP-forming] subunit beta (A1KAU3; physiological direction right-to-left; by sequence model)
- Azotobacter vinelandii (strain DJ / ATCC BAA-1303): sucC, Succinate--CoA ligase [ADP-forming] subunit beta (C1DM53; physiological direction right-to-left; by sequence model)
- Bacillus anthracis: sucC, Succinate--CoA ligase [ADP-forming] subunit beta (Q81WK0; physiological direction right-to-left; by sequence model)
- Bacillus anthracis (strain A0248): sucC, Succinate--CoA ligase [ADP-forming] subunit beta (C3P5N7; physiological direction right-to-left; by sequence model)
- Bacillus anthracis (strain CDC 684 / NRRL 3495): sucC, Succinate--CoA ligase [ADP-forming] subunit beta (C3L791; physiological direction right-to-left; by sequence model)
- Bacillus cereus (strain 03BB102): sucC, Succinate--CoA ligase [ADP-forming] subunit beta (C1EP60; physiological direction right-to-left; by sequence model)
- Bacillus cereus (strain AH187): sucC, Succinate--CoA ligase [ADP-forming] subunit beta (B7HLG9; physiological direction right-to-left; by sequence model)
- Bacillus cereus (strain ATCC 10987 / NRS 248): sucC, Succinate--CoA ligase [ADP-forming] subunit beta (Q732N4; physiological direction right-to-left; by sequence model)
- Bacillus cereus (strain ATCC 14579 / DSM 31 / CCUG 7414 / JCM 2152 / NBRC 15305 / NCIMB 9373 / NCTC 2599 / NRRL B-3711): sucC, Succinate--CoA ligase [ADP-forming] subunit beta (Q819X0; physiological direction right-to-left; by sequence model)
- Bacillus cereus (strain B4264): sucC, Succinate--CoA ligase [ADP-forming] subunit beta (B7HDV9; physiological direction right-to-left; by sequence model)
- Bacillus cereus (strain G9842): sucC, Succinate--CoA ligase [ADP-forming] subunit beta (B7IUJ5; physiological direction right-to-left; by sequence model)
- Bacillus cereus (strain Q1): sucC, Succinate--CoA ligase [ADP-forming] subunit beta (B9IVC5; physiological direction right-to-left; by sequence model)
- Bacillus cereus (strain ZK / E33L): sucC, Succinate--CoA ligase [ADP-forming] subunit beta (Q636J0; physiological direction right-to-left; by sequence model)
- Bacillus cytotoxicus (strain DSM 22905 / CIP 110041 / 391-98 / NVH 391-98): sucC, Succinate--CoA ligase [ADP-forming] subunit beta (A7GRG6; physiological direction right-to-left; by sequence model)
- Bacillus licheniformis (strain ATCC 14580 / DSM 13 / JCM 2505 / CCUG 7422 / NBRC 12200 / NCIMB 9375 / NCTC 10341 / NRRL NRS-1264 / Gibson 46): sucC, Succinate--CoA ligase [ADP-forming] subunit beta (Q65JP0; physiological direction right-to-left; by sequence model)
- Bacillus mycoides (strain KBAB4) (Bacillus weihenstephanensis): sucC, Succinate--CoA ligase [ADP-forming] subunit beta (A9VT74; physiological direction right-to-left; by sequence model)
- Bacillus pumilus (strain SAFR-032): sucC, Succinate--CoA ligase [ADP-forming] subunit beta (A8FD73; physiological direction right-to-left; by sequence model)
- Bacillus subtilis (strain 168): sucD, Succinate--CoA ligase [ADP-forming] subunit alpha (P80865; physiological direction right-to-left; by sequence model); sucC, Succinate--CoA ligase [ADP-forming] subunit beta (P80886; physiological direction right-to-left; by sequence model)
- Bacillus thuringiensis (strain Al Hakam): sucC, Succinate--CoA ligase [ADP-forming] subunit beta (A0RHK9; physiological direction right-to-left; by sequence model)
- Bacillus thuringiensis subsp. konkukian (strain 97-27): sucC, Succinate--CoA ligase [ADP-forming] subunit beta (Q6HEX9; physiological direction right-to-left; by sequence model)
- Bacillus velezensis (strain DSM 23117 / BGSC 10A6 / LMG 26770 / FZB42) (Bacillus amyloliquefaciens subsp. plantarum): sucC, Succinate--CoA ligase [ADP-forming] subunit beta (A7Z4M9; physiological direction right-to-left; by sequence model)
- Bacteroides fragilis (strain ATCC 25285 / DSM 2151 / CCUG 4856 / JCM 11019 / LMG 10263 / NCTC 9343 / Onslow / VPI 2553 / EN-2): sucC, Succinate--CoA ligase [ADP-forming] subunit beta (Q5LCW4; physiological direction right-to-left; by sequence model)
- Bacteroides fragilis (strain YCH46): sucC, Succinate--CoA ligase [ADP-forming] subunit beta (Q64U25; physiological direction right-to-left; by sequence model)
- Bacteroides thetaiotaomicron (strain ATCC 29148 / DSM 2079 / JCM 5827 / CCUG 10774 / NCTC 10582 / VPI-5482 / E50): sucC, Succinate--CoA ligase [ADP-forming] subunit beta (Q8A9M7; physiological direction right-to-left; by sequence model)
- Bartonella bacilliformis (strain ATCC 35685 / KC583 / Herrer 020/F12,63): sucC, Succinate--CoA ligase [ADP-forming] subunit beta (A1UQV9; physiological direction right-to-left; by sequence model)
- Bartonella henselae (strain ATCC 49882 / DSM 28221 / CCUG 30454 / Houston 1) (Rochalimaea henselae): sucC, Succinate--CoA ligase [ADP-forming] subunit beta (Q6G1M1; physiological direction right-to-left; by sequence model)
- Bartonella quintana (strain Toulouse) (Rochalimaea quintana): sucC, Succinate--CoA ligase [ADP-forming] subunit beta (Q6FYD1; physiological direction right-to-left; by sequence model)
- Bartonella tribocorum (strain DSM 28219 / CCUG 45778 / CIP 105476 / IBS 506): sucC, Succinate--CoA ligase [ADP-forming] subunit beta (A9IZV3; physiological direction right-to-left; by sequence model)
- Baumannia cicadellinicola subsp. Homalodisca coagulata: sucC, Succinate--CoA ligase [ADP-forming] subunit beta (Q1LTZ4; physiological direction right-to-left; by sequence model)
- Bdellovibrio bacteriovorus (strain ATCC 15356 / DSM 50701 / NCIMB 9529 / HD100): sucC, Succinate--CoA ligase [ADP-forming] subunit beta (Q6MGW1; physiological direction right-to-left; by sequence model)
- Beutenbergia cavernae (strain ATCC BAA-8 / DSM 12333 / CCUG 43141 / JCM 11478 / NBRC 16432 / NCIMB 13614 / HKI 0122): sucC, Succinate--CoA ligase [ADP-forming] subunit beta (C5BZT2; physiological direction right-to-left; by sequence model)
- Bordetella avium (strain 197N): sucC, Succinate--CoA ligase [ADP-forming] subunit beta (Q2KYF7; physiological direction right-to-left; by sequence model)
- Bordetella bronchiseptica (strain ATCC BAA-588 / NCTC 13252 / RB50) (Alcaligenes bronchisepticus): sucC, Succinate--CoA ligase [ADP-forming] subunit beta (Q7WKM5; physiological direction right-to-left; by sequence model)
- Bordetella parapertussis (strain 12822 / ATCC BAA-587 / NCTC 13253): sucC, Succinate--CoA ligase [ADP-forming] subunit beta (Q7W789; physiological direction right-to-left; by sequence model)
- Bordetella pertussis (strain Tohama I / ATCC BAA-589 / NCTC 13251): sucC, Succinate--CoA ligase [ADP-forming] subunit beta (Q7VVU5; physiological direction right-to-left; by sequence model)
- Bordetella petrii (strain ATCC BAA-461 / DSM 12804 / CCUG 43448 / CIP 107267 / Se-1111R): sucC, Succinate--CoA ligase [ADP-forming] subunit beta (A9IKE3; physiological direction right-to-left; by sequence model)
- Bos taurus (Bovine): SUCLG2, Succinate--CoA ligase [GDP-forming] subunit beta, mitochondrial (Q3MHX5; by sequence model); SUCLG1, Succinate--CoA ligase [ADP/GDP-forming] subunit alpha, mitochondrial (Q58DR8; by sequence model)
- Bradyrhizobium diazoefficiens (strain JCM 10833 / BCRC 13528 / IAM 13628 / NBRC 14792 / USDA 110): sucC, Succinate--CoA ligase [ADP-forming] subunit beta (Q89X60; physiological direction right-to-left; by sequence model)
- Bradyrhizobium sp. (strain BTAi1 / ATCC BAA-1182): sucC, Succinate--CoA ligase [ADP-forming] subunit beta (A5E936; physiological direction right-to-left; by sequence model)
- Bradyrhizobium sp. (strain ORS 278): sucC, Succinate--CoA ligase [ADP-forming] subunit beta (A4YKC6; physiological direction right-to-left; by sequence model)
- Brevibacillus brevis (strain 47 / JCM 6285 / NBRC 100599): sucC, Succinate--CoA ligase [ADP-forming] subunit beta (C0ZFB3; physiological direction right-to-left; by sequence model)
- Brucella abortus (strain S19): sucC, Succinate--CoA ligase [ADP-forming] subunit beta (B2S880; physiological direction right-to-left; by sequence model)
- Brucella abortus biovar 1 (strain 9-941): sucC, Succinate--CoA ligase [ADP-forming] subunit beta (Q57AX2; physiological direction right-to-left; by sequence model)
- Brucella anthropi (strain ATCC 49188 / DSM 6882 / CCUG 24695 / JCM 21032 / LMG 3331 / NBRC 15819 / NCTC 12168 / Alc 37) (Ochrobactrum anthropi): sucC, Succinate--CoA ligase [ADP-forming] subunit beta (A6WXE8; physiological direction right-to-left; by sequence model)
- Brucella canis (strain ATCC 23365 / NCTC 10854 / RM-666): sucC, Succinate--CoA ligase [ADP-forming] subunit beta (A9M8R2; physiological direction right-to-left; by sequence model)
- Brucella melitensis biotype 1 (strain ATCC 23456 / CCUG 17765 / NCTC 10094 / 16M): sucC, Succinate--CoA ligase [ADP-forming] subunit beta (P66867; physiological direction right-to-left; by sequence model)
- Brucella melitensis biotype 2 (strain ATCC 23457): sucC, Succinate--CoA ligase [ADP-forming] subunit beta (C0RFH1; physiological direction right-to-left; by sequence model)
- Brucella ovis (strain ATCC 25840 / 63/290 / NCTC 10512): sucC, Succinate--CoA ligase [ADP-forming] subunit beta (A5VSQ3; physiological direction right-to-left; by sequence model)
- Brucella suis (strain ATCC 23445 / NCTC 10510): sucC, Succinate--CoA ligase [ADP-forming] subunit beta (B0CIT0; physiological direction right-to-left; by sequence model)
- Brucella suis biovar 1 (strain 1330): sucC, Succinate--CoA ligase [ADP-forming] subunit beta (P66868; physiological direction right-to-left; by sequence model)
- Burkholderia ambifaria (strain ATCC BAA-244 / DSM 16087 / CCUG 44356 / LMG 19182 / AMMD) (Burkholderia cepacia (strain AMMD)): sucC, Succinate--CoA ligase [ADP-forming] subunit beta (Q0BC71; physiological direction right-to-left; by sequence model)
- Burkholderia ambifaria (strain MC40-6): sucC, Succinate--CoA ligase [ADP-forming] subunit beta (B1YVY6; physiological direction right-to-left; by sequence model)
- Burkholderia cenocepacia (strain ATCC BAA-245 / DSM 16553 / LMG 16656 / NCTC 13227 / J2315 / CF5610) (Burkholderia cepacia (strain J2315)): sucC, Succinate--CoA ligase [ADP-forming] subunit beta (B4EBY6; physiological direction right-to-left; by sequence model)
- Burkholderia cenocepacia (strain HI2424): sucC, Succinate--CoA ligase [ADP-forming] subunit beta (A0KA72; physiological direction right-to-left; by sequence model)
- Burkholderia lata (strain ATCC 17760 / DSM 23089 / LMG 22485 / NCIMB 9086 / R18194 / 383): sucC, Succinate--CoA ligase [ADP-forming] subunit beta (Q39D96; physiological direction right-to-left; by sequence model)
- Burkholderia mallei (strain ATCC 23344): sucC, Succinate--CoA ligase [ADP-forming] subunit beta (Q62MG7; physiological direction right-to-left; by sequence model)
- Burkholderia mallei (strain NCTC 10229): sucC, Succinate--CoA ligase [ADP-forming] subunit beta (A2S8U3; physiological direction right-to-left; by sequence model)
- Burkholderia mallei (strain NCTC 10247): sucC, Succinate--CoA ligase [ADP-forming] subunit beta (A3MH60; physiological direction right-to-left; by sequence model)
- Burkholderia mallei (strain SAVP1): sucC, Succinate--CoA ligase [ADP-forming] subunit beta (A1V6W8; physiological direction right-to-left; by sequence model)
- Burkholderia multivorans (strain ATCC 17616 / 249): sucC, Succinate--CoA ligase [ADP-forming] subunit beta (A9AFT3; physiological direction right-to-left; by sequence model)
- Burkholderia orbicola (strain AU 1054): sucC, Succinate--CoA ligase [ADP-forming] subunit beta (Q1BTW6; physiological direction right-to-left; by sequence model)
- Burkholderia orbicola (strain MC0-3): sucC, Succinate--CoA ligase [ADP-forming] subunit beta (B1JY14; physiological direction right-to-left; by sequence model)
- Burkholderia pseudomallei (strain 1106a): sucC, Succinate--CoA ligase [ADP-forming] subunit beta (A3NRX7; physiological direction right-to-left; by sequence model)
- Burkholderia pseudomallei (strain 1710b): sucC, Succinate--CoA ligase [ADP-forming] subunit beta (Q3JVL5; physiological direction right-to-left; by sequence model)
- Burkholderia pseudomallei (strain 668): sucC, Succinate--CoA ligase [ADP-forming] subunit beta (A3N693; physiological direction right-to-left; by sequence model)
- Burkholderia pseudomallei (strain K96243): sucC, Succinate--CoA ligase [ADP-forming] subunit beta (Q63WW2; physiological direction right-to-left; by sequence model)
- Burkholderia thailandensis (strain ATCC 700388 / DSM 13276 / CCUG 48851 / CIP 106301 / E264): sucC, Succinate--CoA ligase [ADP-forming] subunit beta (Q2T0U7; physiological direction right-to-left; by sequence model)
- Burkholderia vietnamiensis (strain G4 / LMG 22486) (Burkholderia cepacia (strain R1808)): sucC, Succinate--CoA ligase [ADP-forming] subunit beta (A4JHJ8; physiological direction right-to-left; by sequence model)
- Caenorhabditis elegans: sucg-1, Succinate--CoA ligase [GDP-forming] subunit beta, mitochondrial (P53589; by sequence model); sucl-1, Succinate--CoA ligase [ADP/GDP-forming] subunit alpha, mitochondrial (P53596; by sequence model)
- Campylobacter curvus (strain 525.92): sucC, Succinate--CoA ligase [ADP-forming] subunit beta (A7GYI5; physiological direction right-to-left; by sequence model)
- Campylobacter fetus subsp. fetus (strain 82-40): sucC, Succinate--CoA ligase [ADP-forming] subunit beta (A0RPE8; physiological direction right-to-left; by sequence model)
- Campylobacter hominis (strain ATCC BAA-381 / DSM 21671 / CCUG 45161 / LMG 19568 / NCTC 13146 / CH001A): sucC, Succinate--CoA ligase [ADP-forming] subunit beta (A7I2F2; physiological direction right-to-left; by sequence model)
- Campylobacter jejuni (strain RM1221): sucC, Succinate--CoA ligase [ADP-forming] subunit beta (Q5HVN3; physiological direction right-to-left; by sequence model)
- Campylobacter jejuni subsp. doylei (strain ATCC BAA-1458 / RM4099 / 269.97): sucC, Succinate--CoA ligase [ADP-forming] subunit beta (A7H4K9; physiological direction right-to-left; by sequence model)
- Campylobacter jejuni subsp. jejuni serotype O:2 (strain ATCC 700819 / NCTC 11168): sucC, Succinate--CoA ligase [ADP-forming] subunit beta (Q9PHY1; physiological direction right-to-left; by sequence model)
- Campylobacter jejuni subsp. jejuni serotype O:23/36 (strain 81-176): sucC, Succinate--CoA ligase [ADP-forming] subunit beta (A1VYP2; physiological direction right-to-left; by sequence model)
- Campylobacter jejuni subsp. jejuni serotype O:6 (strain 81116 / NCTC 11828): sucC, Succinate--CoA ligase [ADP-forming] subunit beta (A8FKV6; physiological direction right-to-left; by sequence model)
- Caulobacter sp. (strain K31): sucC, Succinate--CoA ligase [ADP-forming] subunit beta (B0T3D1; physiological direction right-to-left; by sequence model)
- Caulobacter vibrioides (strain ATCC 19089 / CIP 103742 / CB 15) (Caulobacter crescentus): sucC, Succinate--CoA ligase [ADP-forming] subunit beta (Q9AB94; physiological direction right-to-left; by sequence model)
- Caulobacter vibrioides (strain NA1000 / CB15N) (Caulobacter crescentus): sucC, Succinate--CoA ligase [ADP-forming] subunit beta (B8GYZ1; physiological direction right-to-left; by sequence model)
- Cereibacter sphaeroides (strain ATCC 17023 / DSM 158 / JCM 6121 / CCUG 31486 / LMG 2827 / NBRC 12203 / NCIMB 8253 / ATH 2.4.1.) (Rhodobacter sphaeroides): sucC, Succinate--CoA ligase [ADP-forming] subunit beta (Q3IZ84; physiological direction right-to-left; by sequence model)
- Cereibacter sphaeroides (strain ATCC 17025 / ATH 2.4.3) (Rhodobacter sphaeroides): sucC, Succinate--CoA ligase [ADP-forming] subunit beta (A4WNM6; physiological direction right-to-left; by sequence model)
- Cereibacter sphaeroides (strain ATCC 17029 / ATH 2.4.9) (Rhodobacter sphaeroides): sucC, Succinate--CoA ligase [ADP-forming] subunit beta (A3PN13; physiological direction right-to-left; by sequence model)
- Cereibacter sphaeroides (strain KD131 / KCTC 12085) (Rhodobacter sphaeroides): sucC, Succinate--CoA ligase [ADP-forming] subunit beta (B9KNB3; physiological direction right-to-left; by sequence model)
- Chelativorans sp. (strain BNC1): sucC, Succinate--CoA ligase [ADP-forming] subunit beta (Q11CV8; physiological direction right-to-left; by sequence model)
- Chlamydia abortus (strain DSM 27085 / S26/3) (Chlamydophila abortus): sucC, Succinate--CoA ligase [ADP-forming] subunit beta (Q5L593; physiological direction right-to-left; by sequence model)
- Chlamydia caviae (strain ATCC VR-813 / DSM 19441 / 03DC25 / GPIC) (Chlamydophila caviae): sucC, Succinate--CoA ligase [ADP-forming] subunit beta (Q822A1; physiological direction right-to-left; by sequence model)
- Chlamydia felis (strain Fe/C-56) (Chlamydophila felis): sucC, Succinate--CoA ligase [ADP-forming] subunit beta (Q255N7; physiological direction right-to-left; by sequence model)
- Chlamydia muridarum (strain MoPn / Nigg): sucC, Succinate--CoA ligase [ADP-forming] subunit beta (Q9PL99; physiological direction right-to-left; by sequence model)
- Chlamydia pneumoniae (Chlamydophila pneumoniae): sucC, Succinate--CoA ligase [ADP-forming] subunit beta (Q9Z6T6; physiological direction right-to-left; by sequence model)
- Chlamydia trachomatis serovar A (strain ATCC VR-571B / DSM 19440 / HAR-13): sucC, Succinate--CoA ligase [ADP-forming] subunit beta (Q3KKL8; physiological direction right-to-left; by sequence model)
- Chlamydia trachomatis serovar D (strain ATCC VR-885 / DSM 19411 / UW-3/Cx): sucC, Succinate--CoA ligase [ADP-forming] subunit beta (O84828; physiological direction right-to-left; by sequence model)
- Chlamydia trachomatis serovar L2 (strain ATCC VR-902B / DSM 19102 / 434/Bu): sucC, Succinate--CoA ligase [ADP-forming] subunit beta (B0B950; physiological direction right-to-left; by sequence model)
- Chlamydia trachomatis serovar L2b (strain UCH-1/proctitis): sucC, Succinate--CoA ligase [ADP-forming] subunit beta (B0BAS9; physiological direction right-to-left; by sequence model)
- Chlorobaculum parvum (strain DSM 263 / NCIMB 8327) (Chlorobium vibrioforme subsp. thiosulfatophilum): sucC, Succinate--CoA ligase [ADP-forming] subunit beta (B3QPP2; physiological direction right-to-left; by sequence model)
- Chlorobaculum tepidum (strain ATCC 49652 / DSM 12025 / NBRC 103806 / TLS) (Chlorobium tepidum): sucC, Succinate--CoA ligase [ADP-forming] subunit beta (Q8KFE7; physiological direction right-to-left; by sequence model)
- Chlorobium chlorochromatii (strain CaD3): sucC, Succinate--CoA ligase [ADP-forming] subunit beta (Q3ATR4; physiological direction right-to-left; by sequence model)
- Chlorobium limicola (strain DSM 245 / NBRC 103803 / 6330): sucC, Succinate--CoA ligase [ADP-forming] subunit beta (B3EFL3; physiological direction right-to-left; by sequence model)
- Chlorobium luteolum (strain DSM 273 / BCRC 81028 / 2530) (Pelodictyon luteolum): sucC, Succinate--CoA ligase [ADP-forming] subunit beta (Q3B5J6; physiological direction right-to-left; by sequence model)
- Chlorobium phaeobacteroides (strain BS1): sucC, Succinate--CoA ligase [ADP-forming] subunit beta (B3EN95; physiological direction right-to-left; by sequence model)
- Chlorobium phaeobacteroides (strain DSM 266 / SMG 266 / 2430): sucC, Succinate--CoA ligase [ADP-forming] subunit beta (A1BE51; physiological direction right-to-left; by sequence model)
- Chlorobium phaeovibrioides (strain DSM 265 / 1930) (Prosthecochloris vibrioformis (strain DSM 265)): sucC, Succinate--CoA ligase [ADP-forming] subunit beta (A4SDL6; physiological direction right-to-left; by sequence model)
- Chloroflexus aggregans (strain MD-66 / DSM 9485): sucC, Succinate--CoA ligase [ADP-forming] subunit beta (B8GCC9; physiological direction right-to-left; by sequence model)
- Chloroflexus aurantiacus (strain ATCC 29364 / DSM 637 / Y-400-fl): sucC, Succinate--CoA ligase [ADP-forming] subunit beta (B9LB77; physiological direction right-to-left; by sequence model)
- Chloroflexus aurantiacus (strain ATCC 29366 / DSM 635 / J-10-fl): sucC, Succinate--CoA ligase [ADP-forming] subunit beta (A9WJ74; physiological direction right-to-left; by sequence model)
- Chloroherpeton thalassium (strain ATCC 35110 / GB-78): sucC, Succinate--CoA ligase [ADP-forming] subunit beta (B3QWF8; physiological direction right-to-left; by sequence model)
- Christiangramia forsetii (strain DSM 17595 / CGMCC 1.15422 / KT0803) (Gramella forsetii): sucC, Succinate--CoA ligase [ADP-forming] subunit beta (A0LZD4; physiological direction right-to-left; by sequence model)
- Chromobacterium violaceum (strain ATCC 12472 / DSM 30191 / JCM 1249 / CCUG 213 / NBRC 12614 / NCIMB 9131 / NCTC 9757 / MK): sucC, Succinate--CoA ligase [ADP-forming] subunit beta (Q7NZ47; physiological direction right-to-left; by sequence model)
- Clavibacter michiganensis subsp. michiganensis (strain NCPPB 382): sucC, Succinate--CoA ligase [ADP-forming] subunit beta (A5CU44; physiological direction right-to-left; by sequence model)
- Colwellia psychrerythraea (strain 34H / ATCC BAA-681) (Vibrio psychroerythus): sucC, Succinate--CoA ligase [ADP-forming] subunit beta (Q482S1; physiological direction right-to-left; by sequence model)
- Corynebacterium glutamicum (strain ATCC 13032 / DSM 20300 / JCM 1318 / BCRC 11384 / CCUG 27702 / LMG 3730 / NBRC 12168 / NCIMB 10025 / NRRL B-2784 / 534): sucC, Succinate--CoA ligase [ADP-forming] subunit beta (Q8NMK7; physiological direction right-to-left; by sequence model)
- Coxiella burnetii (strain CbuG_Q212) (Coxiella burnetii (strain Q212)): sucC, Succinate--CoA ligase [ADP-forming] subunit beta (B6IZ97; physiological direction right-to-left; by sequence model)
- Coxiella burnetii (strain CbuK_Q154) (Coxiella burnetii (strain Q154)): sucC, Succinate--CoA ligase [ADP-forming] subunit beta (B6J8N7; physiological direction right-to-left; by sequence model)
- Coxiella burnetii (strain Dugway 5J108-111): sucC, Succinate--CoA ligase [ADP-forming] subunit beta (A9KBQ4; physiological direction right-to-left; by sequence model)
- Coxiella burnetii (strain RSA 331 / Henzerling II): sucC, Succinate--CoA ligase [ADP-forming] subunit beta (A9N8R8; physiological direction right-to-left; by sequence model)
- Coxiella burnetii (strain RSA 493 / Nine Mile phase I): sucD, Succinate--CoA ligase [ADP-forming] subunit alpha (P53591; physiological direction right-to-left; by sequence model); sucC, Succinate--CoA ligase [ADP-forming] subunit beta (P53592; physiological direction right-to-left; by sequence model)
- Cronobacter sakazakii (strain ATCC BAA-894) (Enterobacter sakazakii): sucC, Succinate--CoA ligase [ADP-forming] subunit beta (A7MQX5; physiological direction right-to-left; by sequence model)
- Cupriavidus necator (strain ATCC 17699 / DSM 428 / KCTC 22496 / NCIMB 10442 / H16 / Stanier 337) (Ralstonia eutropha): sucC, Succinate--CoA ligase [ADP-forming] subunit beta (Q0KE75; physiological direction right-to-left; by sequence model)
- Cupriavidus pinatubonensis (strain JMP 134 / LMG 1197) (Cupriavidus necator (strain JMP 134)): sucC, Succinate--CoA ligase [ADP-forming] subunit beta (Q475M1; physiological direction right-to-left; by sequence model)
- Cupriavidus taiwanensis (strain DSM 17343 / BCRC 17206 / CCUG 44338 / CIP 107171 / LMG 19424 / R1) (Ralstonia taiwanensis (strain LMG 19424)): sucC, Succinate--CoA ligase [ADP-forming] subunit beta (B2AHC1; physiological direction right-to-left; by sequence model)
- Cutibacterium acnes (strain DSM 16379 / KPA171202) (Propionibacterium acnes): sucC, Succinate--CoA ligase [ADP-forming] subunit beta (Q6A6Y0; physiological direction right-to-left; by sequence model)
- Dechloromonas aromatica (strain RCB): sucC, Succinate--CoA ligase [ADP-forming] subunit beta (Q47AN8; physiological direction right-to-left; by sequence model)
